SynGO synapse annotation of Vamp4
Organism: Rattus norvegicus
Type: Gene Ontology causal activity model
Rationale: Fig. 5: In this study, Rizzoli et al show, using an in-vitro fusion assay, that the ATP-dependent fusion between neuronal endocytic vesicles and PC12-derived acceptor membranes is inhibited by recombinant endosomal proteins, such as syntaxin 6, syntaxin 13 and VAMP4. To further prove the specific involvement of endosomal SNAREs in the fusion reaction, the authors incubate neuronal and PC12 organelles with bacterial toxins (botulinum C1 and tetanus toxin), which cleave exocytotic SNAREs (synaptobrevin 2 and syntaxin 1, verified by Western blotting), but do not inhibit the reaction. Thus, the results suggest that syntaxin 6, syntaxin 13 and vamp4 are the endosomal SNAREs required for the fusion of SVs to early endosomes.. Experimental description: Neuronal organelles used int he study were prepared fro rat brains, as stated in M&M: Synaptic vesicles were prepared as described (21). Synaptosomes were prepared from adult rats by discontinuous Ficoll gradient centrifugation (44). -Species origin of VAMP4 is rat: "Rat VAMP4 (1-117) pGEX-KG was provided by W. Antonin. "
Gene products: Vamp4

Annotated activities:
1. activity of Vamp4 [cell fractionation, cell-based assay, genetically encoded fluorescent electrophysiology assay, microscopy, over expression analysis: PMID 17004320]
   part of: synaptic vesicle to endosome fusion (occurs in brain) [PMID 17004320]